pyrimidine nucleobase metabolic process (GO:0006206)
GO-CAM causal activity model. Organism: Schizosaccharomyces pombe.

Activities:
1. CTP synthase activity, enabled by cts1 [GO_REF:0000002, GO_REF:0000033]
   L-glutamine zwitterion (located in cytosol) + ATP(4-) (located in cytosol) + UTP(4-) (located in cytosol) => L-glutamate(1-) (located in cytosol) + ADP(3-) (located in cytosol) + CTP(4-) (located in cytosol) [GO_REF:0000002, GO_REF:0000033, PMID 8590465]
   occurs in: cytosol [GO_REF:0000024]
   part of: CTP biosynthetic process [GO_REF:0000002, GO_REF:0000033]

2. nucleoside diphosphate kinase activity, enabled by ndk1 [GO_REF:0000002, GO_REF:0000033, PMID 7499258]
   UDP(3-) (located in cytosol) + ATP(4-) (located in cytosol) => ADP(3-) (located in cytosol) + UTP(4-) (located in cytosol) [GO_REF:0000002, GO_REF:0000033, PMID 7499258]
   occurs in: cytosol [PMID 16823372]
   part of: UTP biosynthetic process [GO_REF:0000002]

3. nucleoside diphosphate kinase activity, enabled by ndk1 [GO_REF:0000002, GO_REF:0000033, PMID 7499258]
   ATP(4-) (located in cytosol) + CDP(3-) (located in cytosol) => ADP(3-) (located in cytosol) + CTP(4-) (located in cytosol) [GO_REF:0000002, GO_REF:0000033, PMID 7499258]
   occurs in: cytosol [PMID 16823372]
   part of: CTP biosynthetic process [GO_REF:0000002, PMID 7499258]

4. carbamoyl-phosphate synthase (glutamine-hydrolyzing) activity, enabled by ura1 [GO_REF:0000002, PMID 8590465]
   L-glutamine zwitterion (located in cytosol) => carbamoyl phosphate(2-) (located in cytosol) + L-glutamate(1-) (located in cytosol) [GO_REF:0000002, PMID 8590465]
   occurs in: cytosol [GO_REF:0000033, PMID 16823372]
   part of: 'de novo' pyrimidine nucleobase biosynthetic process [GO_REF:0000002, GO_REF:0000033, PMID 8590465]

5. aspartate carbamoyltransferase activity, enabled by ura1 [GO_REF:0000002, GO_REF:0000033, PMID 8590465]
   carbamoyl phosphate(2-) (located in cytosol) + L-aspartate(1-) (located in cytosol) => N-carbamoyl-L-aspartate(2-) (located in cytosol) [GO_REF:0000002, GO_REF:0000033, PMID 8590465]
   occurs in: cytosol [GO_REF:0000033, PMID 16823372]
   part of: 'de novo' pyrimidine nucleobase biosynthetic process [GO_REF:0000002, GO_REF:0000033, PMID 8590465]

6. dihydroorotase activity, enabled by ura2 [GO_REF:0000002, GO_REF:0000033]
   N-carbamoyl-L-aspartate(2-) (located in cytosol) => (S)-dihydroorotate (located in cytosol) [GO_REF:0000002, GO_REF:0000033, PMID 8590465]
   occurs in: cytoplasm [GO_REF:0000033]
   part of: 'de novo' pyrimidine nucleobase biosynthetic process [GO_REF:0000033]

7. quinol-cytochrome-c reductase activity, enabled by respiratory chain complex III (made of cob1, cyt1, qcr10, qcr2, qcr6, qcr7, qcr8, qcr9, rip1) [GO_REF:0000033]
   ubiquinol (located in mitochondrial inner membrane) => ubiquinones (located in mitochondrial inner membrane) [GO_REF:0000033]
   occurs in: mitochondrial inner membrane [GO_REF:0000051]
   part of: mitochondrial electron transport, ubiquinol to cytochrome c [GO_REF:0000033]

8. dihydroorotate dehydrogenase (quinone) activity, enabled by ura3 [GO_REF:0000033, PMID 1409592, PMID 15196933]
   (S)-dihydroorotate (located in cytosol) + ubiquinones (located in mitochondrial inner membrane) => ubiquinol (located in mitochondrial inner membrane) + orotate (located in cytosol) [GO_REF:0000002, GO_REF:0000033, PMID 1409592, PMID 15196933]
   occurs in: mitochondrial inner membrane [GO_REF:0000033]
   part of: 'de novo' pyrimidine nucleobase biosynthetic process [GO_REF:0000002]

9. 5'-nucleotidase activity, enabled by ifn1 [GO_REF:0000050]
   cytidine 5'-monophosphate(2-) (located in cytosol) => cytidine (located in cytosol) [GO_REF:0000050]
   occurs in: cytosol [PMID 16823372]
   part of: pyrimidine nucleobase metabolic process [GO_REF:0000033]

10. cytidine deaminase activity, enabled by cdd1 [GO_REF:0000002, GO_REF:0000033]
   cytidine (located in cytosol) => uridine (located in cytosol) + ammonium (located in cytosol) [GO_REF:0000002, GO_REF:0000033, GO_REF:0000116]
   occurs in: cytosol [GO_REF:0000033, PMID 16823372]
   part of: uridine biosynthetic process [GO_REF:0000033]

11. ribosylpyrimidine nucleosidase activity, enabled by protein
   cytidine (located in cytosol) => D-ribofuranose (located in cytosol) + cytosine (located in cytosol) [GO_REF:0000116]
   occurs in: cytosol
   part of: cytosine metabolic process

12. cytosine deaminase activity, enabled by fcy1 [GO_REF:0000024]
   cytosine (located in cytosol) => uracil (located in cytosol) + ammonium (located in cytosol) [GO_REF:0000024]
   occurs in: cytosol [PMID 16823372]
   part of: cytosine metabolic process [GO_REF:0000024]

13. cytidine kinase activity, enabled by yfh7 [GO_REF:0000116]
   ATP(4-) (located in cytosol) + cytidine (located in cytosol) => ADP(3-) (located in cytosol) + cytidine 5'-monophosphate(2-) (located in cytosol) [GO_REF:0000116]
   occurs in: cytosol [PMID 16823372]
   part of: pyrimidine nucleobase metabolic process [GO_REF:0000111]

14. CMP kinase activity, enabled by protein
   ATP(4-) (located in cytosol) + cytidine 5'-monophosphate(2-) (located in cytosol) => ADP(3-) (located in cytosol) + CDP(3-) (located in cytosol)
   occurs in: cytosol
   part of: CDP biosynthetic process

15. uridine kinase activity, enabled by urk1 [GO_REF:0000033]
   ATP(4-) (located in cytosol) + uridine (located in cytosol) => uridine 5'-monophosphate(2-) (located in cytosol) + ADP(3-) (located in cytosol) [GO_REF:0000033]
   occurs in: cytosol [PMID 16823372]
   part of: pyrimidine nucleobase metabolic process [GO_REF:0000051]

16. orotate phosphoribosyltransferase activity, enabled by ura5 [GO_REF:0000002, GO_REF:0000033]
   orotate (located in cytosol) + 5-O-phosphonato-alpha-D-ribofuranosyl diphosphate(5-) (located in cytosol) => orotidine 5'-phosphate(3-) (located in cytosol) [GO_REF:0000002, GO_REF:0000033]
   occurs in: cytosol [PMID 16823372]
   part of: 'de novo' pyrimidine nucleobase biosynthetic process [GO_REF:0000033, PMID 22198627]

17. orotidine-5'-phosphate decarboxylase activity, enabled by ura4 [GO_REF:0000002, GO_REF:0000033, PMID 23555823, PMID 2834100]
   orotidine 5'-phosphate(3-) (located in cytosol) => uridine 5'-monophosphate(2-) (located in cytosol) [GO_REF:0000002, GO_REF:0000033, PMID 23555823, PMID 2834100]
   occurs in: cytosol [GO_REF:0000033, PMID 16823372]
   part of: 'de novo' UMP biosynthetic process [GO_REF:0000002, PMID 23555823]

18. uracil phosphoribosyltransferase activity, enabled by SPAC1B3.01c [GO_REF:0000024]
   uridine 5'-monophosphate(2-) (located in cytosol) => 5-O-phosphonato-alpha-D-ribofuranosyl diphosphate(5-) (located in cytosol) + uracil (located in cytosol) [GO_REF:0000024, GO_REF:0000033]
   occurs in: cytosol [PMID 16823372]
   part of: uracil salvage [GO_REF:0000111]

19. uridine nucleosidase activity, enabled by urh1 [GO_REF:0000024]
   uridine (located in cytosol) => uracil (located in cytosol) + D-ribofuranose (located in cytosol) [GO_REF:0000024, GO_REF:0000033]
   occurs in: cytosol [PMID 16823372]
   part of: pyrimidine nucleoside catabolic process [GO_REF:0000024]

20. uracil phosphoribosyltransferase activity, enabled by uck2 [GO_REF:0000033]
   5-O-phosphonato-alpha-D-ribofuranosyl diphosphate(5-) (located in cytosol) + uracil (located in cytosol) => uridine 5'-monophosphate(2-) (located in cytosol) [GO_REF:0000002, GO_REF:0000033]
   occurs in: cytosol [PMID 16823372]
   part of: pyrimidine nucleobase metabolic process [GO_REF:0000111]

21. UMP kinase activity, enabled by ura6 [GO_REF:0000033]
   uridine 5'-monophosphate(2-) (located in cytosol) + ATP(4-) (located in cytosol) => UDP(3-) (located in cytosol) + ADP(3-) (located in cytosol) [GO_REF:0000033]
   occurs in: cytosol [PMID 16823372]
   part of: UDP biosynthetic process [GO_REF:0000033]

22. uracil phosphoribosyltransferase activity, enabled by urg2 [GO_REF:0000024]
   5-O-phosphonato-alpha-D-ribofuranosyl diphosphate(5-) (located in cytosol) + uracil (located in cytosol) => uridine 5'-monophosphate(2-) (located in cytosol) [GO_REF:0000002, GO_REF:0000024, GO_REF:0000033]
   occurs in: cytosol [PMID 16823372]
   part of: pyrimidine nucleobase metabolic process [GO_REF:0000051]

23. 5'-nucleotidase activity, enabled by ifn1 [GO_REF:0000050]
   uridine 5'-monophosphate(2-) (located in cytosol) => uridine (located in cytosol) [GO_REF:0000033, GO_REF:0000050]
   occurs in: cytosol [PMID 16823372]
   part of: pyrimidine nucleobase metabolic process [GO_REF:0000033]

24. uridine nucleosidase activity, enabled by urh2 [GO_REF:0000024]
   uridine (located in cytosol) => uracil (located in cytosol) + D-ribofuranose (located in cytosol) [GO_REF:0000024, GO_REF:0000033]
   occurs in: cytosol [GO_REF:0000033]
   part of: pyrimidine nucleoside catabolic process [GO_REF:0000024]

Gene products: SPAC1B3.01c, cdd1, cob1, cts1, cyt1, fcy1, ifn1, ndk1, qcr10, qcr2, qcr6, qcr7, qcr8, qcr9, rip1, uck2, ura1, ura2, ura3, ura4, ura5, ura6, urg2, urh1, urh2, urk1, yfh7